EXOSC5 (exosome component 5)
Signalling relations curated in SPIKE. Organism: Homo sapiens.

- Upstream: MYC activates (+) EXOSC5 by transcription regulation. MYC putative target genes [Zeller 2006, PMID 17093053]
- Interacts with: PA2G4 (Y2H) [PMID 15231747]; CDK5RAP1 (IP) [PMID 15231747, 16189514]; LSM5 (IP) [PMID 16189514]; EXOSC3 (IP) [PMID 12419256, 16189514]; KIAA1217 (IP) [PMID 16189514]; PKM (IP) [PMID 15231747, 16189514]; EXOSC10 (Y2H) [PMID 15231747, 17145710]; LIPG (Y2H) [PMID 17145710]; SFPQ (Y2H) [PMID 15231747, 17145710]; ZNF558 (Y2H) [PMID 17145710]; EXOSC8 (Y2H) [PMID 12419256, 17145710]; NUP210 (Y2H) [PMID 15231747, 17145710]; EXOSC1 (IP) [PMID 12419256, 16189514]